MNXR117541: jasmonoyl-L-amino acid 12-hydroxylase

Reaction: L-isoleucine-(+)-12-hydroxy-7-isojasmonate + an oxidized flavin + H2O = a reduced flavin + O2 + L-isoleucine-(+)-7-isojasmonate
Not balanced or not checked.
EC numbers: 1.14.14.48 (jasmonoyl-L-amino acid 12-hydroxylase)

The same reaction in each source database:
- MetaCyc RXN-12421: (+)-7-epi-jasmonoyl-L-isoleucine + a reduced [NADPH-hemoprotein reductase] + dioxygen => (+)-7-epi-12-hydroxyjasmonoyl-L-isoleucine + an oxidized [NADPH-hemoprotein reductase] + H2O
